NAD(+) biosynthesis in Legionella pneumophila subsp. pneumophila (strain Philadelphia 1 / ATCC 33152 / DSM 7513)

Class: Cofactor biosynthesis

Sub-pathway: deamido-NAD(+) from nicotinate D-ribonucleotide
Step 1 of 1: Probable nicotinate-nucleotide adenylyltransferase, gene nadD (lpg1345), UniProt Q5ZVU5, EC 2.7.7.18
  nicotinate beta-D-ribonucleotide + ATP + H(+) = deamido-NAD(+) + diphosphate [RHEA:22860]
  Evidence for the pathway: by sequence model
